Schematic diagram illustrating protective mechanisms of geniposide against DN
Geniposide Improves Diabetic Nephropathy by Enhancing ULK1-Mediated Autophagy and Reducing Oxidative Stress through AMPK Activation. Theodomir Dusabimana, et al. Int J Mol Sci. 2021 Feb;22(4):1651. PMC7915505, F7

A schematic diagram illustrating protective mechanisms of geniposide against DN. Geniposide enhances autophagy and inhibits oxidative stress through AMPK activation and AKT inhibition. AMPK activity stimulated by geniposide increases ULK1-mediated autophagy and inhibits hyperglycemia-induced AKT signaling pathway, thus ameliorating glomerular and tubular injury and the progression of DN.

Text mining of the figure suggests these Homo sapiens genes: PRKACG, PRKAR1A, PRKAR2A, PRKAR2B, PRKACA, PRKACB, PRKAR1B, AKT2, AKT3, AKT1, PRKAG2, PRKAA1, PRKAA2, PRKAB1, PRKAB2, PRKAG1, PRKAG3, ULK1
